Behind the Adaptive and Resistance Mechanisms of Cancer Stem Cells to TRAIL
Behind the Adaptive and Resistance Mechanisms of Cancer Stem Cells to TRAIL. Adriana G. Quiroz-Reyes, et al. Pharmaceutics. 2021 Jul;13(7):1062. PMC8309156, F1

Mechanism of apoptosis resistance by cancer stem cells (CSCs). 1. CD133 activates the PI3K/AKT pathway. 2. Overex-pression of ATP-binding cassette transporter (ABCG5). 3. Overexpression of decoy receptors (DcR1/DcR2) and down-regulation of DR4/DR5 receptors. 4. Overexpression of cFLIP protein. 5. Downregulation of pro-apoptotic factors. 6. Upregulation of MAPK and NF-kβ pathways. 7. Downregulation of p53. Created with BioRender.com (accessed on 25 May 2021).

Automatic matches of the figure's words to Homo sapiens gene names (unchecked): ABCG5, BAX, BID, FADD
